Different cell lines
Organism: Homo sapiens
Source: UniProt tissue, tissue

Members (4):
- ADGRB2, MAP10, NCOA4, VWA7